Schematic model illustrating how Jun proteins regulate the TIMP-3, TACE, and TNFA pathway: Jun proteins transcriptionally activate TIMP-3 expression, which is responsible for TACE inhibition
TNFα shedding and epidermal inflammation are controlled by Jun proteins. Juan Guinea-Viniegra, et al. Genes Dev. 2009 Nov 15;23(22):2663-2674. PMC2779759, F7

Schematic model illustrating how Jun proteins regulate the TIMP-3, TACE, and TNFα pathway: Jun proteins transcriptionally activate TIMP-3 expression, which is responsible for TACE inhibition. The absence of JunB and c-Jun leads to an increase in TACE activity, followed by increased levels of sTNFα, which signals through TNFR1, inducing more TNFα RNA and TNFα-dependent cytokines. This cascade causes skin inflammation leading to a psoriasis-like disease in adult mice and to skin inflammation and cachexia with perinatal death in newborns.

Possible Homo sapiens genes, matched automatically to the figure's text: JUNB, TIMP3, TNF
